The Chloride Channel with Molecular Hourglass Shape and Anion-π Interactions (HG-AP-CLC) Family (TC 1.D.293)
============================================================

Transporter Classification Database family. Class 1: Channels/Pores; subclass 1.D: Non-Ribosomally Synthesized Channels.

The Chloride Channel with Molecular Hourglass Shape and Anion-Pi-Interactions

(HG-AP-CLC) Family

ClC is the main family of natural chloride channel proteins that transport Cl- across the cell membrane with high selectivity (Huang et al. 2024). The chloride transport and selectivity are determined by the hourglass-shaped pore and the filter located in the central and narrow region of the pore. Artificial unimolecular channels that mimics both the shape and function of the ClC selective pore could provide simple molecular models to probe the intriguing mechanism and structure-function relevance of ClCs. Huang et al. 2024 elaborated upon the concept of molecular hourglass plus anion-π interactions for this purpose. The concept was validated by experimental results of molecular hourglasses using shape-persistent 1,3-alternate tetraoxacalix[2]arene[2]triazine as the central macrocyclic skeleton to control the conductance and selectivity, and anion-π interactions as the driving force to facilitate the chloride dehydration and movement along the channel.